Organism: Ralstonia solanacearum GMI1000
Source: RegPrecise 3
Regulator type: Transcription factor
Regulation mode: repressor (activator)
Size: 4 genes in 2 operons
Method: comparative genomics reconstruction; positions are relative to the first gene's start codon

Regulated operons:
- edd. Sites: TTGTAGTATTACTACAT at -220 (score 5.5); TTGTAGGAAAATTACAT at -42 (score 4.6). Genes: edd (RSp1560): Phosphogluconate dehydratase (EC 4.2.1.12).
- zwf-pgl-glk. Sites: ATGTAATTTTCCTACAA at -338 (score 4.6); ATGTAGTAATACTACAA at -160 (score 5.5). Genes: zwf (RSp1559): Glucose-6-phosphate 1-dehydrogenase (EC 1.1.1.49); pgl (RSp1558): 6-phosphogluconolactonase (EC 3.1.1.31), eukaryotic type; glk (RSp1557): Glucokinase (EC 2.7.1.2).

Regulon: HexR regulon
Biological process: Central carbohydrate metabolism
Effector: 2-keto-3-deoxy-6-phosphogluconate
Regulator family: RpiR
Regulator locus tag: RSp1556
Regulog: HexR - Ralstonia
